Type: chemical
Organism: Homo sapiens

Targets:
[this chemical] down-regulates the activity of SLC18A2 by chemical inhibition. PMID 8643547

Regulator: tetrabenazine
Identifier: CHEBI:9467